LGI3 (Homo sapiens): relations recorded in Comparative Toxicogenomics Database

LGI3 is affected by Arsenic Trioxide [PMID 20458559]; BKM120 [PMID 36139627]; N(alpha)-methyl-L-tryptophan [PMID 31054353]; Resveratrol [PMID 23557933]; benzo[a]pyrene [PMID 27901495]; methotrexate [PMID 24449571]; sotorasib [PMID 36139627]; trametinib [PMID 36139627]; valproic acid [PMID 29154799].